add3a (ZFIN:ZDB-GENE-030131-2721)
Organism: Danio rerio
Type: Gene Ontology causal activity model

Annotated activities:
- add3a acts causally upstream of or within hepaticobiliary system development [mutant phenotype: PMID 27526058]